One subsystem of Bordbar2010_Macrophage_Metabolism (BioModels MODEL1011090001), a genome-scale metabolic model of Homo sapiens: 1157 reactions (part 1 of 7).

reaction | equation | compartment | EC | gene rule | PMID
5-glutamyl-10FTHF transport, mitochondrial | 10-formyltetrahydrofolate-[Glu](5) [mitochondrion] -> 10-formyltetrahydrofolate-[Glu](5) [cytoplasm] | several | - | - | -
5-glutamyl-10FTHF transport, lysosomal | 10-formyltetrahydrofolate-[Glu](5) [cytoplasm] -> 10-formyltetrahydrofolate-[Glu](5) [lysosome] | several | - | - | -
6-glutamyl-10FTHF transport, mitochondrial | 10-formyltetrahydrofolate-[Glu](6) [mitochondrion] -> 10-formyltetrahydrofolate-[Glu](6) [cytoplasm] | several | - | - | -
6-glutamyl-10FTHF transport, lysosomal | 10-formyltetrahydrofolate-[Glu](6) [cytoplasm] -> 10-formyltetrahydrofolate-[Glu](6) [lysosome] | several | - | - | -
7-glutamyl-10FTHF transport, mitochondrial | 10-formyltetrahydrofolate-[Glu](7) [mitochondrion] -> 10-formyltetrahydrofolate-[Glu](7) [cytoplasm] | several | - | - | -
7-glutamyl-10FTHF transport, lysosomal | 10-formyltetrahydrofolate-[Glu](7) [cytoplasm] -> 10-formyltetrahydrofolate-[Glu](7) [lysosome] | several | - | - | -
10-Formyltetrahydrofolate lysosomal transport via diffusion | 10-Formyltetrahydrofolate [cytoplasm] <-> 10-Formyltetrahydrofolate [lysosome] | several | - | - | -
10-Formyltetrahydrofolate mitochondrial transport via diffusion | 10-Formyltetrahydrofolate [cytoplasm] <-> 10-Formyltetrahydrofolate [mitochondrion] | several | - | - | -
N1-Methylnicotinamide transport | 1 Methylnicotinamide C7H9N2O [cytoplasm] + ATP C10H12N5O13P3 [cytoplasm] + H2O [cytoplasm] -> ADP C10H12N5O10P2 [cytoplasm] + H+ [cytoplasm] + Phosphate [cytoplasm] + 1 Methylnicotinamide C7H9N2O [extracellular] | several | - | - | -
24,25DHVITD2tm | 24R,25-Dihyoxyvitamin D2 [mitochondrion] -> 24R,25-Dihyoxyvitamin D2 [cytoplasm] | several | - | - | -
24,25DHVITD2t | 24R,25-Dihyoxyvitamin D2 [cytoplasm] -> 24R,25-Dihyoxyvitamin D2 [extracellular] | several | - | - | -
24,25DHVITD3tm | 24R,25-Dihydroxyvitamin D3 [mitochondrion] -> 24R,25-Dihydroxyvitamin D3 [cytoplasm] | several | - | - | -
24,25DHVITD3t | 24R,25-Dihydroxyvitamin D3 [cytoplasm] -> 24R,25-Dihydroxyvitamin D3 [extracellular] | several | - | - | -
Xenobiotic transport | 2,4 dihydroxy nitrophenol [extracellular] <-> 2,4 dihydroxy nitrophenol [cytoplasm] | several | - | - | -
2 hydroxybutyrate cotransport with proton | 2 Hydroxybutyrate C4H7O3 [extracellular] + H+ [extracellular] <-> 2 Hydroxybutyrate C4H7O3 [cytoplasm] + H+ [cytoplasm] | several | - | - | -
2-methylcitrate transport via diffusion | 2-Methylcitrate [cytoplasm] <-> 2-Methylcitrate [extracellular] | several | - | - | -
2-oxoadipate shuttle (cytosol/mitochondria) | 2 Oxoadipate C6H6O5 [cytoplasm] + 2-Oxoglutarate [mitochondrion] <-> 2-Oxoglutarate [cytoplasm] + 2 Oxoadipate C6H6O5 [mitochondrion] | several | - | - | -
Dicarboxylate/tricarboxylate carrier (mal:akg), mitochondrial | mal-L [cytoplasm] + 2-Oxoglutarate [mitochondrion] <-> 2-Oxoglutarate [cytoplasm] + mal-L [mitochondrion] | several | - | - | -
AKG transport via sodium symport | 2-Oxoglutarate [extracellular] + 3 Sodium [extracellular] <-> 2-Oxoglutarate [cytoplasm] + 3 Sodium [cytoplasm] | several | - | - | -
AKG transporter  peroxisome | 2-Oxoglutarate [cytoplasm] <-> 2-Oxoglutarate [peroxisome] | several | - | - | -
Citrate transport  mitochondrial | Citrate [cytoplasm] + mal-L [mitochondrion] <-> mal-L [cytoplasm] + Citrate [mitochondrion] | several | - | - | -
Citrate transport  mitochondrial | Citrate [cytoplasm] + Phosphoenolpyruvate [mitochondrion] <-> Phosphoenolpyruvate [cytoplasm] + Citrate [mitochondrion] | several | - | - | -
Malate:sulfite antiport, mitochondrial | mal-L [cytoplasm] + Sulfite [mitochondrion] <-> Sulfite [cytoplasm] + mal-L [mitochondrion] | several | - | - | -
Malate:sulfate antiport, mitochondrial | mal-L [cytoplasm] + Sulfate [mitochondrion] <-> Sulfate [cytoplasm] + mal-L [mitochondrion] | several | - | - | -
Malate:thiosulfate antiport, mitochondrial | mal-L [cytoplasm] + Thiosulfate [mitochondrion] <-> Thiosulfate [cytoplasm] + mal-L [mitochondrion] | several | - | - | -
Malate transport  mitochondrial | mal-L [cytoplasm] + Phosphate [mitochondrion] <-> Phosphate [cytoplasm] + mal-L [mitochondrion] | several | - | - | -
Fumarate:thiosulfate antiport, mitochondrial | Fumarate [cytoplasm] + Thiosulfate [mitochondrion] <-> Thiosulfate [cytoplasm] + Fumarate [mitochondrion] | several | - | - | -
Fumarate:sulfite antiport, mitochondrial | Fumarate [cytoplasm] + Sulfite [mitochondrion] <-> Sulfite [cytoplasm] + Fumarate [mitochondrion] | several | - | - | -
Fumarate:sulfate antiport, mitochondrial | Fumarate [cytoplasm] + Sulfate [mitochondrion] <-> Sulfate [cytoplasm] + Fumarate [mitochondrion] | several | - | - | -
Fumarate transport, mitochondrial | Fumarate [cytoplasm] + Phosphate [mitochondrion] <-> Phosphate [cytoplasm] + Fumarate [mitochondrion] | several | - | - | -
Sulfate transport via sodium symport | 2 Sodium [extracellular] + Sulfate [extracellular] <-> 2 Sodium [cytoplasm] + Sulfate [cytoplasm] | several | - | - | -
Sulfate transport via sodium symport | 3 Sodium [extracellular] + Sulfate [extracellular] <-> 3 Sodium [cytoplasm] + Sulfate [cytoplasm] | several | - | - | -
Sulfate transport (lysosome) | Sulfate [lysosome] <-> Sulfate [cytoplasm] | several | - | - | -
Sulfite oxidase | H2O [cytoplasm] + Sulfite [cytoplasm] + 2 Ferricytochrome c [mitochondrion] -> 2 H+ [cytoplasm] + Sulfate [cytoplasm] + 2 Ferrocytochrome C [mitochondrion] | several | 1.8.2.1 | - | -
Cytochromecoxidase,mitochondrialComplexIV | 4 Ferrocytochrome C [mitochondrion] + 8 H+ [mitochondrion] + O2 [mitochondrion] -> 4 H+ [cytoplasm] + 4 Ferricytochrome c [mitochondrion] + 2 H2O [mitochondrion] | several | 1.9.3.1 | - | -
CYOR-u10m | 2 Ferricytochrome c [mitochondrion] + 2 H+ [mitochondrion] + Ubiquinol-10 [mitochondrion] -> 4 H+ [cytoplasm] + 2 Ferrocytochrome C [mitochondrion] + Ubiquinone-10 [mitochondrion] | several | - | - | -
Cytochrome c oxidase, mitochondrial Complex IV | 4 Ferrocytochrome C [mitochondrion] + 7.92 H+ [mitochondrion] + O2 [mitochondrion] -> 4 H+ [cytoplasm] + 4 Ferricytochrome c [mitochondrion] + 1.96 H2O [mitochondrion] + 0.02 Superoxide anion [mitochondrion] | several | - | - | - Closed in the default model.
L-LACDcm | lac-L [cytoplasm] + 2 Ferricytochrome c [mitochondrion] -> 2 H+ [cytoplasm] + Pyruvate [cytoplasm] + 2 Ferrocytochrome C [mitochondrion] | several | - | - | -
Pyruvate mitochondrial transport via proton symport | H+ [cytoplasm] + Pyruvate [cytoplasm] <-> H+ [mitochondrion] + Pyruvate [mitochondrion] | several | - | - | -
Pyruvate peroxisomal transport via proton symport | H+ [cytoplasm] + Pyruvate [cytoplasm] <-> H+ [peroxisome] + Pyruvate [peroxisome] | several | - | - | -
PYRt2r | H+ [extracellular] + Pyruvate [extracellular] <-> H+ [cytoplasm] + Pyruvate [cytoplasm] | several | - | - | -
Superoxide anion transport via diffusion (mitochondria) | Superoxide anion [cytoplasm] <-> Superoxide anion [mitochondrion] | several | - | - | -
Thiosulfate transport via sodium symport | 3 Sodium [extracellular] + Thiosulfate [extracellular] <-> 3 Sodium [cytoplasm] + Thiosulfate [cytoplasm] | several | - | - | -
35cGMP nuclear transport | 3',5'-Cyclic GMP [cytoplasm] <-> 3',5'-Cyclic GMP [nucleus] | several | - | - | -
3-amino-isobutyrate transport, mitochondrial | L-3-Amino-isobutanoate [mitochondrion] -> L-3-Amino-isobutanoate [cytoplasm] | several | - | - | -
3-amino-isobutyrate transport | L-3-Amino-isobutanoate [cytoplasm] -> L-3-Amino-isobutanoate [extracellular] | several | - | - | -
3MLDA extracellular transport via diffusion | 3-Methylimidazoleacetic acid [cytoplasm] <-> 3-Methylimidazoleacetic acid [extracellular] | several | - | - | -
3-methyl-2-oxobutanoate mitochondrial transport via proton symport | 3-Methyl-2-oxobutanoate [cytoplasm] + H+ [cytoplasm] -> 3-Methyl-2-oxobutanoate [mitochondrion] + H+ [mitochondrion] | several | - | - | -
3-Methyl-2-oxopentanoate mitochondrial transport via proton symport | (S)-3-Methyl-2-oxopentanoate [cytoplasm] + H+ [cytoplasm] -> (S)-3-Methyl-2-oxopentanoate [mitochondrion] + H+ [mitochondrion] | several | - | - | -
Xenobiotic transport | 4hdebrisoquine c [extracellular] <-> 4hdebrisoquine c [cytoplasm] | several | - | - | -
4-methyl-2-oxopentanoate mitochondrial transport  via proton symport | 4-Methyl-2-oxopentanoate [cytoplasm] + H+ [cytoplasm] -> 4-Methyl-2-oxopentanoate [mitochondrion] + H+ [mitochondrion] | several | - | - | -
4-methylpentanal transport | 4-Methylpentanal [cytoplasm] <-> 4-Methylpentanal [extracellular] | several | - | - | -
4-methylpentanal transport (mitochondria) | 4-Methylpentanal [cytoplasm] <-> 4-Methylpentanal [mitochondrion] | several | - | - | -
4-methylpentanal transport (ER) | 4-Methylpentanal [cytoplasm] <-> 4-Methylpentanal [endoplasmic_reticulum] | several | - | - | -
Xenobiotic transport | 4-Nitrophenyl sulfate [extracellular] <-> 4-Nitrophenyl sulfate [cytoplasm] | several | - | - | -
Xenobiotic transport | 4-Nitrophenol [extracellular] <-> 4-Nitrophenol [cytoplasm] | several | - | - | -
4-Pyridoxal secretion | 4-Pyridoxate [cytoplasm] + ATP C10H12N5O13P3 [cytoplasm] + H2O [cytoplasm] -> ADP C10H12N5O10P2 [cytoplasm] + H+ [cytoplasm] + Phosphate [cytoplasm] + 4-Pyridoxate [extracellular] | several | - | - | -
Glucuronidated compound transport | 5alpha-Dihydrotestosterone glucuronide [cytoplasm] + ATP C10H12N5O13P3 [cytoplasm] + H2O [cytoplasm] -> ADP C10H12N5O10P2 [cytoplasm] + H+ [cytoplasm] + Phosphate [cytoplasm] + 5alpha-Dihydrotestosterone glucuronide [extracellular] | several | - | - | -
Glucuronidated compound transport | 5alpha-Dihydrotestosterone glucuronide [cytoplasm] <-> 5alpha-Dihydrotestosterone glucuronide [endoplasmic_reticulum] | several | - | - | -
5 alpha dihydrotesterone transport | 5alpha-Dihydrotestosterone [extracellular] <-> 5alpha-Dihydrotestosterone [cytoplasm] | several | - | - | -
5 alpha dihydrotesterone intracellular transport | 5alpha-Dihydrotestosterone [endoplasmic_reticulum] <-> 5alpha-Dihydrotestosterone [cytoplasm] | several | - | - | -
5-glutamyl-DHF transport, lysosomal | Pentaglutamyl folate (DHF) [cytoplasm] -> Pentaglutamyl folate (DHF) [lysosome] | several | - | - | -
5-hydroxy-L-tryptophan secretion via secretory vesicle (ATP driven) | 3 5-Hydroxy-L-tryptophan [cytoplasm] + 2 ATP C10H12N5O13P3 [cytoplasm] + 2 H2O [cytoplasm] -> 2 ADP C10H12N5O10P2 [cytoplasm] + 2 H+ [cytoplasm] + 2 Phosphate [cytoplasm] + 3 5-Hydroxy-L-tryptophan [extracellular] | several | - | - | -
5-Methyltetrahydrofolate transport via receptor binding and protolysis | 5-Methyltetrahydrofolate [extracellular] <-> 5-Methyltetrahydrofolate [cytoplasm] | several | - | - | -
5-methyltetrahydrofolate transport via anion exchange | Hydroxide ion HO [cytoplasm] + 5-Methyltetrahydrofolate [extracellular] <-> 5-Methyltetrahydrofolate [cytoplasm] + Hydroxide ion HO [extracellular] | several | - | - | -
5-formyltetrahydrofolate transport via anion exchange | Hydroxide ion HO [cytoplasm] + 5-Formyltetrahydrofolate [extracellular] <-> 5-Formyltetrahydrofolate [cytoplasm] + Hydroxide ion HO [extracellular] | several | - | - | -
Folate transport via anion exchange | Hydroxide ion HO [cytoplasm] + Folate [extracellular] <-> Folate [cytoplasm] + Hydroxide ion HO [extracellular] | several | - | - | -
Tetrahydrofolate transport via anion exchange | Hydroxide ion HO [cytoplasm] + 5,6,7,8-Tetrahydrofolate [extracellular] <-> 5,6,7,8-Tetrahydrofolate [cytoplasm] + Hydroxide ion HO [extracellular] | several | - | - | -
Thiamine monophosphate transport in via anion antiport | Hydroxide ion HO [cytoplasm] + Thiamin monophosphate [extracellular] <-> Thiamin monophosphate [cytoplasm] + Hydroxide ion HO [extracellular] | several | - | - | -
Thiamine triphosphate transport in via anion antiport | Thiamin triphosphate C12H16N4O10P3S [cytoplasm] + 3 Hydroxide ion HO [extracellular] -> 3 Hydroxide ion HO [cytoplasm] + Thiamin triphosphate C12H16N4O10P3S [extracellular] | several | - | - | -
Chloride transport via hydroxide countertransport (2:1) | Hydroxide ion HO [cytoplasm] + 2 Chloride [extracellular] -> 2 Chloride [cytoplasm] + Hydroxide ion HO [extracellular] | several | - | - | -
GLYt7(211)r | Chloride [extracellular] + Glycine [extracellular] + 2 Sodium [extracellular] <-> Chloride [cytoplasm] + Glycine [cytoplasm] + 2 Sodium [cytoplasm] | several | - | - | -
GLYt7(311)r | Chloride [extracellular] + Glycine [extracellular] + 3 Sodium [extracellular] <-> Chloride [cytoplasm] + Glycine [cytoplasm] + 3 Sodium [cytoplasm] | several | - | - | -
Bicarbonate transport (Cl-/HCO3- exchange) | Chloride [cytoplasm] + Bicarbonate [extracellular] <-> Bicarbonate [cytoplasm] + Chloride [extracellular] | several | - | - | -
Chloride transport via formate countertransport | 2 Formate [cytoplasm] + Chloride [extracellular] -> Chloride [cytoplasm] + 2 Formate [extracellular] | several | - | - | -
K+-Cl- cotransporter (NH4+) | Chloride [extracellular] + Ammonium [extracellular] <-> Chloride [cytoplasm] + Ammonium [cytoplasm] | several | - | - | -
K+-Cl- cotransport | Chloride [extracellular] + Potassium [extracellular] <-> Chloride [cytoplasm] + Potassium [cytoplasm] | several | - | - | -
Bicarbonate transport (HCl/NaHCO3 exchange) | Chloride [cytoplasm] + H+ [cytoplasm] + Bicarbonate [extracellular] + Sodium [extracellular] <-> Bicarbonate [cytoplasm] + Sodium [cytoplasm] + Chloride [extracellular] + H+ [extracellular] | several | - | - | -
Chloride transport via formate countertransport (2:1) | Formate [cytoplasm] + 2 Chloride [extracellular] -> 2 Chloride [cytoplasm] + Formate [extracellular] | several | - | - | -
Na+-K+-Cl- cotransport (NH4+) | 2 Chloride [extracellular] + Sodium [extracellular] + Ammonium [extracellular] <-> 2 Chloride [cytoplasm] + Sodium [cytoplasm] + Ammonium [cytoplasm] | several | - | - | -
Na+-K+-Cl- cotransport | 2 Chloride [extracellular] + Potassium [extracellular] + Sodium [extracellular] <-> 2 Chloride [cytoplasm] + Potassium [cytoplasm] + Sodium [cytoplasm] | several | - | - | -
Sulfate transport via chloride countertransport (2:1) | Chloride [cytoplasm] + 2 Sulfate [extracellular] -> 2 Sulfate [cytoplasm] + Chloride [extracellular] | several | - | - | -
Chloride transport via bicarbonate countertransport (2:1) | Bicarbonate [cytoplasm] + 2 Chloride [extracellular] -> 2 Chloride [cytoplasm] + Bicarbonate [extracellular] | several | - | - | -
Bicarbonate transport (Na/HCO3 1:2 cotransport) | 2 Bicarbonate [extracellular] + Sodium [extracellular] <-> 2 Bicarbonate [cytoplasm] + Sodium [cytoplasm] | several | - | - | -
Bicarbonate transport (Na/HCO3 1:3 cotransport) | 3 Bicarbonate [extracellular] + Sodium [extracellular] <-> 3 Bicarbonate [cytoplasm] + Sodium [cytoplasm] | several | - | - | -
Bilirubin beta-diglucuronide transport via bicarbonate countertransport | Bicarbonate [cytoplasm] + Bilirubin beta-diglucuronide [extracellular] <-> Bilirubin beta-diglucuronide [cytoplasm] + Bicarbonate [extracellular] | several | - | - | -
Bilirubin beta-diglucuronide transport MDR | ATP C10H12N5O13P3 [cytoplasm] + Bilirubin beta-diglucuronide [cytoplasm] + H2O [cytoplasm] -> ADP C10H12N5O10P2 [cytoplasm] + H+ [cytoplasm] + Phosphate [cytoplasm] + Bilirubin beta-diglucuronide [extracellular] | several | - | - | -
Glucuronidated compound transport | Bilirubin beta-diglucuronide [cytoplasm] <-> Bilirubin beta-diglucuronide [endoplasmic_reticulum] | several | - | - | -
Bilirubin monoglucuronide transport via bicarbonate countertransport | Bicarbonate [cytoplasm] + Bilirubin monoglucuronide [extracellular] <-> Bilirubin monoglucuronide [cytoplasm] + Bicarbonate [extracellular] | several | - | - | -
Bilirubin monoglucuronide transport MDR | ATP C10H12N5O13P3 [cytoplasm] + Bilirubin monoglucuronide [cytoplasm] + H2O [cytoplasm] -> ADP C10H12N5O10P2 [cytoplasm] + H+ [cytoplasm] + Phosphate [cytoplasm] + Bilirubin monoglucuronide [extracellular] | several | - | - | -
Glucuronidated compound transport | Bilirubin monoglucuronide [cytoplasm] <-> Bilirubin monoglucuronide [endoplasmic_reticulum] | several | - | - | -
Bilirubin transport via bicarbonate countertransport | Bicarbonate [cytoplasm] + Bilirubin cytosol [extracellular] <-> Bilirubin cytosol [cytoplasm] + Bicarbonate [extracellular] | several | - | - | -
Lipid, flip-flop intracellular transport | Bilirubin cytosol [cytoplasm] <-> Bilirubin cytosol [endoplasmic_reticulum] | several | - | - | -
Cholate transport via bicarbonate countertransport | Bicarbonate [cytoplasm] + Cholate c [extracellular] <-> Cholate c [cytoplasm] + Bicarbonate [extracellular] | several | - | - | -
Dehydroepiandrosterone sulfate transport via bicarbonate countertransport | Bicarbonate [cytoplasm] + Dehydroepiandrosterone sulfate [extracellular] <-> Dehydroepiandrosterone sulfate [cytoplasm] + Bicarbonate [extracellular] | several | - | - | -
Dheas intracellular transport | Dehydroepiandrosterone sulfate [endoplasmic_reticulum] <-> Dehydroepiandrosterone sulfate [cytoplasm] | several | - | - | -
Estradiol glucuronide transport via bicarbonate countertransport | Bicarbonate [cytoplasm] + 17beta-estradiol 3-glucosiduronic acid [extracellular] <-> 17beta-estradiol 3-glucosiduronic acid [cytoplasm] + Bicarbonate [extracellular] | several | - | - | -
17-beta-D-glucuronide transport (ATP-dependent) | ATP C10H12N5O13P3 [cytoplasm] + 17beta-estradiol 3-glucosiduronic acid [cytoplasm] + H2O [cytoplasm] -> ADP C10H12N5O10P2 [cytoplasm] + H+ [cytoplasm] + Phosphate [cytoplasm] + 17beta-estradiol 3-glucosiduronic acid [extracellular] | several | - | - | -
Glucuronidated compound transport | 17beta-estradiol 3-glucosiduronic acid [cytoplasm] <-> 17beta-estradiol 3-glucosiduronic acid [endoplasmic_reticulum] | several | - | - | -
Estrone 3-sulfate transport via bicarbonate countertransport | Bicarbonate [cytoplasm] + Estrone 3-sulfate [extracellular] <-> Estrone 3-sulfate [cytoplasm] + Bicarbonate [extracellular] | several | - | - | -
Glycocholate transport via bicarbonate countertransport | Bicarbonate [cytoplasm] + Glycocholate [extracellular] <-> Glycocholate [cytoplasm] + Bicarbonate [extracellular] | several | - | - | -
ABC bile acid transporter | ATP C10H12N5O13P3 [cytoplasm] + Glycocholate [cytoplasm] + H2O [cytoplasm] -> ADP C10H12N5O10P2 [cytoplasm] + H+ [cytoplasm] + Phosphate [cytoplasm] + Glycocholate [extracellular] | several | - | - | -
Glycocholate transport via sodium cotransport | Glycocholate [extracellular] + 2 Sodium [extracellular] -> Glycocholate [cytoplasm] + 2 Sodium [cytoplasm] | several | - | - | -
Bile acid intracellular transport | Glycocholate [extracellular] <-> Glycocholate [cytoplasm] | several | - | - | -
Bile acid intracellular transport | Glycocholate [peroxisome] <-> Glycocholate [cytoplasm] | several | - | - | -
Bicarbonate transport (Na/HCO3 cotransport) | Bicarbonate [extracellular] + Sodium [extracellular] <-> Bicarbonate [cytoplasm] + Sodium [cytoplasm] | several | - | - | -
Chloride transport via bicarbonate countertransport | 2 Bicarbonate [cytoplasm] + Chloride [extracellular] -> Chloride [cytoplasm] + 2 Bicarbonate [extracellular] | several | - | - | -
Leukotriene C4 transport via bicarbonate countertransport | Bicarbonate [cytoplasm] + Leukotriene C4 ER [extracellular] <-> Leukotriene C4 ER [cytoplasm] + Bicarbonate [extracellular] | several | - | - | -
Prostaglandin transport via bicarbonate countertransport | Bicarbonate [cytoplasm] + Prostaglandin D2 [extracellular] <-> Prostaglandin D2 [cytoplasm] + Bicarbonate [extracellular] | several | - | - | -
Prostaglandin transport via bicarbonate countertransport | Bicarbonate [cytoplasm] + Prostaglandin E1 [extracellular] <-> Prostaglandin E1 [cytoplasm] + Bicarbonate [extracellular] | several | - | - | -
Prostaglandin transport via bicarbonate countertransport | Bicarbonate [cytoplasm] + Prostaglandin E2 [extracellular] <-> Prostaglandin E2 [cytoplasm] + Bicarbonate [extracellular] | several | - | - | -
Prostaglandin H2 transport | Bicarbonate [cytoplasm] + Prostaglandin H2 [extracellular] <-> Prostaglandin H2 [cytoplasm] + Bicarbonate [extracellular] | several | - | - | -
Prostaglandin I2 transport | Bicarbonate [cytoplasm] + Prostaglandin I2 [extracellular] <-> Prostaglandin I2 [cytoplasm] + Bicarbonate [extracellular] | several | - | - | -
Taurocholate transport via bicarbonate countertransport | Bicarbonate [cytoplasm] + Taurocholic acid C26H45NO7S [extracellular] <-> Taurocholic acid C26H45NO7S [cytoplasm] + Bicarbonate [extracellular] | several | - | - | -
T4 transport via bicarbonate countertransport | Bicarbonate [cytoplasm] + thyox-L [extracellular] <-> thyox-L [cytoplasm] + Bicarbonate [extracellular] | several | - | - | -
T3 transport via bicarbonate countertransport | Bicarbonate [cytoplasm] + Triiodothyronine [extracellular] <-> Triiodothyronine [cytoplasm] + Bicarbonate [extracellular] | several | - | - | -
T3 transport via facilitated diffusion | Triiodothyronine [extracellular] <-> Triiodothyronine [cytoplasm] | several | - | - | -
T4 transport via facilitated diffusion | thyox-L [extracellular] <-> thyox-L [cytoplasm] | several | - | - | -
ABC bile acid transporter | ATP C10H12N5O13P3 [cytoplasm] + H2O [cytoplasm] + Taurocholic acid C26H45NO7S [cytoplasm] -> ADP C10H12N5O10P2 [cytoplasm] + H+ [cytoplasm] + Phosphate [cytoplasm] + Taurocholic acid C26H45NO7S [extracellular] | several | - | - | -
Taurocholate transport via sodium cotransport | 2 Sodium [extracellular] + Taurocholic acid C26H45NO7S [extracellular] -> 2 Sodium [cytoplasm] + Taurocholic acid C26H45NO7S [cytoplasm] | several | - | - | -
Bile acid intracellular transport | Taurocholic acid C26H45NO7S [extracellular] <-> Taurocholic acid C26H45NO7S [cytoplasm] | several | - | - | -
Bile acid intracellular transport | Taurocholic acid C26H45NO7S [peroxisome] <-> Taurocholic acid C26H45NO7S [cytoplasm] | several | - | - | -
Prostaglandin I2 transport (ER) | Prostaglandin I2 [cytoplasm] <-> Prostaglandin I2 [endoplasmic_reticulum] | several | - | - | -
Prostaglandin uniport | Prostaglandin E2 [extracellular] <-> Prostaglandin E2 [cytoplasm] | several | - | - | -
Prostaglandine E2 transport (ATP-dependent) | ATP C10H12N5O13P3 [cytoplasm] + H2O [cytoplasm] + Prostaglandin E2 [cytoplasm] -> ADP C10H12N5O10P2 [cytoplasm] + H+ [cytoplasm] + Phosphate [cytoplasm] + Prostaglandin E2 [extracellular] | several | - | - | -
Prostaglandine E1 transport (ATP-dependent) | ATP C10H12N5O13P3 [cytoplasm] + H2O [cytoplasm] + Prostaglandin E1 [cytoplasm] -> ADP C10H12N5O10P2 [cytoplasm] + H+ [cytoplasm] + Phosphate [cytoplasm] + Prostaglandin E1 [extracellular] | several | - | - | -
Oxalate transport via bicarbonate countertransport | 2 Bicarbonate [cytoplasm] + Oxalate [extracellular] -> Oxalate [cytoplasm] + 2 Bicarbonate [extracellular] | several | - | - | -
Chloride transport via oxalate countertransport (2:1) | Oxalate [cytoplasm] + 2 Chloride [extracellular] -> 2 Chloride [cytoplasm] + Oxalate [extracellular] | several | - | - | -
Sulfate transport via oxalate countertransport (2:1) | Oxalate [cytoplasm] + 2 Sulfate [extracellular] -> 2 Sulfate [cytoplasm] + Oxalate [extracellular] | several | - | - | -
Sulfate transport via bicarbonate countertransport | 2 Bicarbonate [cytoplasm] + Sulfate [extracellular] -> Sulfate [cytoplasm] + 2 Bicarbonate [extracellular] | several | - | - | -
Chloride transport via iodide countertransport | 2 I c [cytoplasm] + Chloride [extracellular] -> Chloride [cytoplasm] + 2 I c [extracellular] | several | - | - | -
Iodide uniport | I c [extracellular] <-> I c [cytoplasm] | several | - | - | -
Na+ / iodide cotransport | I c [extracellular] + 2 Sodium [extracellular] <-> I c [cytoplasm] + 2 Sodium [cytoplasm] | several | - | - | -
Na+-Cl- cotransport | Chloride [extracellular] + Sodium [extracellular] -> Chloride [cytoplasm] + Sodium [cytoplasm] | several | - | - | -
D-aspartate transport via Na, H symport and K antiport | Potassium [cytoplasm] + asp-D [extracellular] + H+ [extracellular] + 3 Sodium [extracellular] -> asp-D [cytoplasm] + H+ [cytoplasm] + 3 Sodium [cytoplasm] + Potassium [extracellular] | several | - | - | -
D-aspartate transport, peroxisomal | asp-D [peroxisome] <-> asp-D [cytoplasm] | several | - | - | -
H+/K+ gastric/non-gastric P-ATPase and ABC ATPase | ATP C10H12N5O13P3 [cytoplasm] + H2O [cytoplasm] + Potassium [extracellular] -> ADP C10H12N5O10P2 [cytoplasm] + Potassium [cytoplasm] + Phosphate [cytoplasm] + H+ [extracellular] | several | 3.6.3.10, 3.6.3.12 | - | -
L-aspartate transport via Na, H symport and K antiport | Potassium [cytoplasm] + asp-L [extracellular] + H+ [extracellular] + 3 Sodium [extracellular] -> asp-L [cytoplasm] + H+ [cytoplasm] + 3 Sodium [cytoplasm] + Potassium [extracellular] | several | - | - | -
Cysteinesulfinate-aspartate mitochondrial shuttle | asp-L [cytoplasm] + 3-Sulfino-L-alanine [mitochondrion] <-> 3-Sulfino-L-alanine [cytoplasm] + asp-L [mitochondrion] | several | - | - | -
Aspartate-glutamate mitochondrial shuttle | glu-L [cytoplasm] + H+ [cytoplasm] + asp-L [mitochondrion] <-> asp-L [cytoplasm] + glu-L [mitochondrion] + H+ [mitochondrion] | several | - | - | -
Amino acid transporter (glu-L), mitochondrial | glu-L [cytoplasm] + H+ [cytoplasm] <-> glu-L [mitochondrion] + H+ [mitochondrion] | several | - | - | -
Na+/Ca2+-K+ exchange | 4 Sodium [cytoplasm] + Calcium [extracellular] + Potassium [extracellular] <-> Calcium [cytoplasm] + Potassium [cytoplasm] + 4 Sodium [extracellular] | several | - | - | -
CAATPS | ATP C10H12N5O13P3 [cytoplasm] + 2 Calcium [cytoplasm] + H2O [cytoplasm] -> ADP C10H12N5O10P2 [cytoplasm] + Phosphate [cytoplasm] + 2 Calcium [extracellular] + H+ [extracellular] | several | - | - | -
Calcium / sodium antiporter (1:3), reversible | Calcium [cytoplasm] + 3 Sodium [extracellular] <-> 3 Sodium [cytoplasm] + Calcium [extracellular] | several | - | - | -
Na+/Ca2+-NH4+ exchange | 4 Sodium [cytoplasm] + Calcium [extracellular] + Ammonium [extracellular] <-> Calcium [cytoplasm] + Ammonium [cytoplasm] + 4 Sodium [extracellular] | several | - | - | -

Subsystem: Transport reactions